Lactose degradation in Streptococcus pyogenes serotype M6 (strain ATCC BAA-946 / MGAS10394)

Class: Carbohydrate metabolism

Sub-pathway: D-galactose 6-phosphate and beta-D-glucose from lactose 6-phosphate
Step 1 of 1: 6-phospho-beta-galactosidase, gene lacG (M6_Spy1641), UniProt Q5X9Y7, EC 3.2.1.85
  a 6-phospho-beta-D-galactoside + H2O = D-galactose 6-phosphate + an alcohol [RHEA:24568]
  Evidence for the pathway: by sequence model
